Operon: ybeQ
Organism: Escherichia coli K-12 MG1655
Source: RegulonDB 14.5
Location: 675570-676547, reverse strand
Promoter sequences: the transcription start is the capital letter

Genes in order:
1. ybeQ (b0644): Sel1 repeat-containing protein YbeQ

Transcription units:
- ybeQ; activated by Nac; repressed by LeuO. Weak evidence.
